Pathway figure: Overview of moisture electric nanogenerators (MEGs) materials, mechanisms, properties and applications
Paper: Recent Advances in Moisture‐Electric Nanogenerators: From Moisture‐Enabled Electrification to Practical Applications. Xiangming Dai, et al. Small. 2026 Feb 22;22(16). PMC12994559, F1

Caption: Overview of MEGs. Constructions and materials: Hydrogel concept. Reproduced with permission [27]. Copyright 2025, Cell Press. Ion diffusion pathway. Reproduced with permission [13]. Copyright 2024, Elsevier. Hybrid device. Reproduced with permission [28]. Copyright 2025, Springer Nature, under the terms of Creative Commons CC BY 4.0 license. Mechanisms: Hydration reaction. Reproduced with permission [5]. Copyright 2023, Elsevier. Streaming potential. Reproduced with permission [15]. Copyright 2023, Elsevier. Ionic transport. Reproduced with permission [27]. Copyright 2025, Elsevier. Properties: Recover rate. Reproduced with permission [15]. Copyright 2023, Elsevier. Characteristic evaluation criteria. Reproduced with permission [10, 29]. Copyright 2024, Springer Nature, under the terms of Creative Commons CC BY 4.0 license; Copyright 2024, Elsevier. Applications: Self‐powered wearables. Reproduced with permission [30]. Copyright 2022, Elsevier. Water energy generator. Reproduced with permission [31]. Copyright 2024, ACS Publications. Wireless sensor. Reproduced with permission [32]. Copyright 2022, Elsevier
